# CRTC2 (CREB regulated transcription coactivator 2)

Organism: Homo sapiens
Source: CollecTRI2
Regulator class: transcription cofactor
Content: signed links from curated resources and from text mining of abstracts (ExTRI2); counts in brackets are statements of an increase or a decrease

Activated targets (103):
- AANAT (aralkylamine N-acetyltransferase): ExTRI2; PMID 21771889
- ABCG2 (ATP binding cassette subfamily G member 2 (JR blood group)): ExTRI2 (2 up, 0 down); PMID 25615818
- ACLY (ATP citrate lyase): ExTRI2; PMID 34541875
- ACTA2 (actin alpha 2, smooth muscle): ExTRI2 (2 up, 0 down); PMID 37884902
- ACTG2 (actin gamma 2, smooth muscle): ExTRI2; PMID 25970154
- AKT1 (AKT serine/threonine kinase 1): ExTRI2 (29 up, 0 down); PMID 19602587, 27666957, 37151390, 22045807, 25582201, 34261913, 24632604, 32035060 and 40 more
- AKT1S1 (AKT1 substrate 1): ExTRI2; PMID 23226094
- AKT2 (AKT serine/threonine kinase 2): ExTRI2; PMID 32184272
- ANKRD1 (ankyrin repeat domain 1): ExTRI2; PMID 30154246
- ATP6V0D2 (ATPase H+ transporting V0 subunit d2): ExTRI2; PMID 32990653
- BCL2 (BCL2 apoptosis regulator): ExTRI2; PMID 18086876
- BMAL1 (basic helix-loop-helix ARNT like 1): ExTRI2 (3 up, 0 down); PMID 25480789, 37049484
- CCN2 (cellular communication network factor 2): ExTRI2; PMID 30154246
- CCND1 (cyclin D1): ExTRI2 (3 up, 0 down); PMID 20101207, 25047835
- CDC42 (cell division cycle 42): ExTRI2; PMID 22407942
- CDKN1A (cyclin dependent kinase inhibitor 1A): ExTRI2; PMID 32437091, 30337688
- CEBPD (CCAAT enhancer binding protein delta): ExTRI2; PMID 27362806, 22388350
- CHUK (component of inhibitor of nuclear factor kappa B kinase complex): ExTRI2; PMID 27486771
- CIDEC (cell death inducing DFFA like effector c): ExTRI2; PMID 23220584
- CLIC1 (CLIC family member 1): ExTRI2; PMID 26652733
- COL1A2 (collagen type I alpha 2 chain): ExTRI2; PMID 36324232
- CREB1 (cAMP responsive element binding protein 1): ExTRI2 (4 up, 0 down); PMID 18626018, 35504112, 37648026, 19664292, 25662274
- CRH (corticotropin releasing hormone): ExTRI2; PMID 20080871, 22232675
- CTTN (cortactin): ExTRI2; PMID 29051140
- CYP19A1 (cytochrome P450 family 19 subfamily A member 1): ExTRI2 (8 up, 0 down); PMID 25057110, 23584792, 20300828, 23846817, 20028864, 19509226, 26946412
- CYP24A1 (cytochrome P450 family 24 subfamily A member 1): ExTRI2 (3 up, 0 down); PMID 36183832, 36657729
- CYP27B1 (cytochrome P450 family 27 subfamily B member 1): ExTRI2 (2 up, 0 down); PMID 36657729, 36183832, 36862513
- DIO2 (iodothyronine deiodinase 2): ExTRI2 (2 up, 0 down); PMID 26499800
- DTL (denticleless E3 ubiquitin protein ligase adapter): ExTRI2; PMID 26912660
- E2F1 (E2F transcription factor 1): ExTRI2 (4 up, 1 down); PMID 26459601, 33388443
- EIF2AK4 (eukaryotic translation initiation factor 2 alpha kinase 4): ExTRI2; PMID 25426890
- ESRRG (estrogen related receptor gamma): ExTRI2; PMID 22549789
- EXO1 (exonuclease 1): ExTRI2; PMID 26004186
- FGF1 (fibroblast growth factor 1): ExTRI2 (2 up, 0 down); PMID 32037512
- G6PC1 (glucose-6-phosphatase catalytic subunit 1): ExTRI2, SIGNOR (8 up, 0 down); PMID 26652733, 32579277, 26471090, 33013689, 20688914, 29950523, 33672754
- GABARAPL1 (GABA type A receptor associated protein like 1): ExTRI2; PMID 29198169
- GCK (glucokinase): ExTRI2; PMID 22521878
- GJA1 (gap junction protein alpha 1): ExTRI2 (2 up, 0 down); PMID 26508620
- GSK3B (glycogen synthase kinase 3 beta): ExTRI2; PMID 30796916, 27563814
- GSN (gelsolin): ExTRI2; PMID 36460463
- HEPHL1 (hephaestin like 1): ExTRI2; PMID 19164291
- HMGCR (3-hydroxy-3-methylglutaryl-CoA reductase): ExTRI2; PMID 28395113
- ID1 (inhibitor of DNA binding 1): ExTRI2; PMID 31355336
- IFNGR1 (interferon gamma receptor 1): ExTRI2; PMID 23575689
- IGF1 (insulin like growth factor 1): ExTRI2; PMID 28746918
- IGF1R (insulin like growth factor 1 receptor): ExTRI2; PMID 24437490
- IL10 (interleukin 10): ExTRI2 (3 up, 0 down); PMID 19564345, 23444404
- IL12RB2 (interleukin 12 receptor subunit beta 2): ExTRI2; PMID 23575689
- IL15 (interleukin 15): ExTRI2 (2 up, 0 down); PMID 28746918
- IL17A (interleukin 17A): ExTRI2; PMID 26031354
- IL17F (interleukin 17F): ExTRI2; PMID 26031354
- IRS2 (insulin receptor substrate 2): ExTRI2 (2 up, 0 down); PMID 31654553, 16271533, 19713961
- KCNJ1 (potassium inwardly rectifying channel subfamily J member 1): ExTRI2; PMID 29846113
- KDR (kinase insert domain receptor): ExTRI2; PMID 23081858
- LPIN1 (lipin 1): ExTRI2 (2 up, 0 down); PMID 19254569
- LPL (lipoprotein lipase): ExTRI2 (3 up, 0 down); PMID 20693566, 32879215, 36328449
- MAFA (MAF bZIP transcription factor A): ExTRI2; PMID 25704817
- MAPK1 (mitogen-activated protein kinase 1): ExTRI2; PMID 27663077
- MKI67 (marker of proliferation Ki-67): ExTRI2; PMID 34541875
- MMP2 (matrix metallopeptidase 2): ExTRI2 (2 up, 0 down); PMID 29105369, 33375117
- MMP9 (matrix metallopeptidase 9): ExTRI2; PMID 29105369
- MPC1 (mitochondrial pyruvate carrier 1): ExTRI2; PMID 31166615
- MSH6 (mutS homolog 6): ExTRI2; PMID 26004186
- MYC (MYC proto-oncogene, bHLH transcription factor): ExTRI2; PMID 34784501
- NCOA1 (nuclear receptor coactivator 1): ExTRI2; PMID 29352507
- NDRG1 (N-myc downstream regulated 1): ExTRI2; PMID 28464351
- NEDD4L (NEDD4 like E3 ubiquitin protein ligase): ExTRI2; PMID 24147136
- NFE2L2 (NFE2 like bZIP transcription factor 2): ExTRI2; PMID 30504425
- NFIL3 (nuclear factor, interleukin 3 regulated): ExTRI2 (2 up, 0 down); PMID 33462410
- NOX1 (NADPH oxidase 1): ExTRI2; PMID 27393154
- NOX4 (NADPH oxidase 4): ExTRI2; PMID 27393154
- NR3C1 (nuclear receptor subfamily 3 group C member 1): ExTRI2 (2 up, 0 down); PMID 26652733
- NR5A1 (nuclear receptor subfamily 5 group A member 1): ExTRI2; PMID 25057110
- NR5A2 (nuclear receptor subfamily 5 group A member 2): ExTRI2; PMID 25057110
- PCK1 (phosphoenolpyruvate carboxykinase 1): ExTRI2, SIGNOR (7 up, 0 down); PMID 26652733, 31654553, 20688914, 32579277, 29950523, 33672754
- PCK2 (phosphoenolpyruvate carboxykinase 2, mitochondrial): ExTRI2; PMID 28212844, 26471090, 33013689
- PDX1 (pancreatic and duodenal homeobox 1): ExTRI2; PMID 28546423
- PER2 (period circadian regulator 2): ExTRI2; PMID 30527742
- PFKFB3 (6-phosphofructo-2-kinase/fructose-2,6-biphosphatase 3): ExTRI2; PMID 27106789
- PMS1 (PMS1 homolog 1, mismatch repair system component): ExTRI2; PMID 26004186
- POLD2 (DNA polymerase delta 2, accessory subunit): ExTRI2; PMID 26004186
- PPARGC1A (PPARG coactivator 1 alpha): ExTRI2 (16 up, 1 down); PMID 24529027, 19351809, 35428325, 36636166, 29950523, 16308421, 27404111, 16980408 and 1 more
- PRKCA (protein kinase C alpha): ExTRI2; PMID 19602587, 25582201, 32035060, 26492646, 22139837, 28464351, 21413931, 31299218
- RAC1 (Rac family small GTPase 1): ExTRI2; PMID 30005970, 22407942
- RHOA (ras homolog family member A): ExTRI2; PMID 30005970, 22407942, 33131698
- RICTOR (RPTOR independent companion of MTOR complex 2): ExTRI2 (2 up, 0 down); PMID 37753299, 29352507, 21763898
- RPS6KB1 (ribosomal protein S6 kinase B1): ExTRI2; PMID 23226094, 23915343
- SGK1 (serum/glucocorticoid regulated kinase 1): ExTRI2 (13 up, 0 down); PMID 21413931, 32035060, 21757730, 20735411, 24705297, 28978526, 22139837, 26163195 and 5 more
- SGK3 (serum/glucocorticoid regulated kinase family member 3): ExTRI2; PMID 31182914
- SOCS5 (suppressor of cytokine signaling 5): ExTRI2; PMID 35999454
- SOST (sclerostin): ExTRI2; PMID 27759007
- SREBF1 (sterol regulatory element binding transcription factor 1): ExTRI2 (3 up, 1 down); PMID 31654553, 26147081, 22521878, 33434948
- STAR (steroidogenic acute regulatory protein): ExTRI2 (9 up, 2 down); PMID 31604124, 24823468, 33314405, 25662274, 27531991, 27521960, 25057110, 33359577
- STAT3 (signal transducer and activator of transcription 3): ExTRI2; PMID 22875246
- SYP (synaptophysin): ExTRI2; PMID 29352507
- TBX21 (T-box transcription factor 21): ExTRI2 (4 up, 0 down); PMID 32406817, 29809146, 33462410
- TCF7 (transcription factor 7): ExTRI2; PMID 27690224
- TNFSF11 (TNF superfamily member 11): ExTRI2; PMID 27759007
- TRAF3 (TNF receptor associated factor 3): ExTRI2; PMID 34155681
- TRAF6 (TNF receptor associated factor 6): ExTRI2; PMID 34155681
- TSC22D3 (TSC22 domain family member 3): SIGNOR (2 up, 0 down); PMID 26652733
- UCP1 (uncoupling protein 1): ExTRI2 (5 up, 0 down); PMID 19351809, 34541875
- YAP1 (Yes1 associated transcriptional regulator): ExTRI2 (2 up, 0 down); PMID 30154246

Repressed targets (29):
- ATF3 (activating transcription factor 3): ExTRI2; PMID 25730876
- ATF5 (activating transcription factor 5): ExTRI2; PMID 37649699
- BACH2 (BACH transcriptional regulator 2): ExTRI2; PMID 28993481
- BCL2L11 (BCL2 like 11): ExTRI2; PMID 27563814, 21804606
- CCL2 (C-C motif chemokine ligand 2): ExTRI2 (1 up, 1 down); PMID 20980255, 32979037
- CDH1 (cadherin 1): ExTRI2; PMID 37884902, 29105369
- CSF3 (colony stimulating factor 3): ExTRI2; PMID 29078378
- CXCR4 (C-X-C motif chemokine receptor 4): ExTRI2 (0 up, 2 down); PMID 29934471, 34233960
- DCTN6 (dynactin subunit 6): ExTRI2 (1 up, 1 down); PMID 22139837
- DEPTOR (DEP domain containing MTOR interacting protein): ExTRI2; PMID 23362262
- FGF21 (fibroblast growth factor 21): ExTRI2 (1 up, 1 down); PMID 29192248, 32037512
- FOXC2 (forkhead box C2): ExTRI2; PMID 23300339
- FOXO1 (forkhead box O1): ExTRI2 (2 up, 4 down); PMID 22139837, 22045807, 33672754, 31560810, 31442424, 37350264
- FOXO3 (forkhead box O3): ExTRI2 (0 up, 2 down); PMID 34650053, 25201756
- GCG (glucagon): ExTRI2 (2 up, 1 down); PMID 29118086, 23595987
- MIR34A (microRNA 34a): ExTRI2 (2 up, 1 down); PMID 29192248, 34838715
- NPHS2 (NPHS2 stomatin family member, podocin): ExTRI2 (0 up, 2 down); PMID 27393154
- PAK1 (p21 (RAC1) activated kinase 1): ExTRI2; PMID 30005970
- PPARA (peroxisome proliferator activated receptor alpha): ExTRI2; PMID 29192248
- PTGS2 (prostaglandin-endoperoxide synthase 2): ExTRI2; PMID 30232001
- SIRT1 (sirtuin 1): ExTRI2; PMID 29192248
- SIRT6 (sirtuin 6): ExTRI2; PMID 31442424
- SLC2A4 (solute carrier family 2 member 4): ExTRI2; PMID 25472719
- SMURF1 (SMAD specific E3 ubiquitin protein ligase 1): ExTRI2 (1 up, 1 down); PMID 30449452
- SPP1 (secreted phosphoprotein 1): ExTRI2; PMID 31619583
- SREBF2 (sterol regulatory element binding transcription factor 2): ExTRI2 (1 up, 1 down); PMID 28395113
- TCL1A (TCL1 family AKT coactivator A): ExTRI2 (0 up, 2 down); PMID 17548807
- TNF (tumor necrosis factor): ExTRI2; PMID 23081858
- TSC2 (TSC complex subunit 2): ExTRI2; PMID 34838715

Targets with no sign in the literature, given a positive sign by the database's default rules (33):
- ACAN (aggrecan): ExTRI2; PMID 33850054
- RUNX2 (RUNX family transcription factor 2): ExTRI2; PMID 32509933
- MTOR (mechanistic target of rapamycin kinase): ExTRI2; PMID 37753299, 18851840, 34707661
- PRKCD (protein kinase C delta): ExTRI2; PMID 31299218
- PKN2 (protein kinase N2): ExTRI2; PMID 28875501
- AMOTL2 (angiomotin like 2): ExTRI2; PMID 25998128
- VIM (vimentin): ExTRI2; PMID 29105369
- NELFCD (negative elongation factor complex member C/D): ExTRI2; PMID 24705297
- ETS1 (ETS proto-oncogene 1, transcription factor): ExTRI2; PMID 36445360
- SCN2A (sodium voltage-gated channel alpha subunit 2): ExTRI2; PMID 37963879
- EPAS1 (endothelial PAS domain protein 1): ExTRI2; PMID 34261913
- CCDC88A (coiled-coil and HOOK domain protein 88A): ExTRI2; PMID 27666957
- PLIN3 (perilipin 3): ExTRI2; PMID 27656402
- CTNNB1 (catenin beta 1): ExTRI2; PMID 32666017
- ALPP (alkaline phosphatase, placental): ExTRI2; PMID 32509933
- SLC12A3 (solute carrier family 12 member 3): ExTRI2; PMID 23303355
- PKN1 (protein kinase N1): ExTRI2; PMID 28875501
- MEIS1 (Meis homeobox 1): ExTRI2; PMID 19473990
- JUP (junction plakoglobin): ExTRI2; PMID 32966883
- CYP11A1 (cytochrome P450 family 11 subfamily A member 1): ExTRI2; PMID 25057110
- IGF2BP1 (insulin like growth factor 2 mRNA binding protein 1): ExTRI2; PMID 33388443
- EIF4EBP1 (eukaryotic translation initiation factor 4E binding protein 1): ExTRI2; PMID 34261913
- ISL1 (ISL LIM homeobox 1): ExTRI2; PMID 34713362
- ATP2A2 (ATPase sarcoplasmic/endoplasmic reticulum Ca2+ transporting 2): ExTRI2; PMID 25880554
- HOXB2 (homeobox B2): ExTRI2; PMID 19473990
- HSD3B1 (hydroxy-delta-5-steroid dehydrogenase, 3 beta- and steroid delta-isomerase 1): ExTRI2; PMID 25057110
- MID1 (midline 1): ExTRI2; PMID 27899413
- FOLR1 (folate receptor alpha): ExTRI2; PMID 28592519
- MCL1 (MCL1 apoptosis regulator, BCL2 family member): ExTRI2; PMID 27563814
- MSTN (myostatin): ExTRI2; PMID 33554779
- HIF1A (hypoxia inducible factor 1 subunit alpha): ExTRI2; PMID 34261913
- FLG (filaggrin): ExTRI2; PMID 31401286
- PGR (progesterone receptor): ExTRI2; PMID 26652733
